Automatic matches of the figure's words to Homo sapiens gene names (unchecked): IL19, VWF, ATG101, ATG13, BCL2, ATG14, ATG12, ATG5, ATG7, ATG3, ATG10

Caption: Overview of the autophagic pathway. Autophagy is induced by different stress stimuli including nutritional status, hypoxia and ROS. The autophagic process is initiated by the activity of ULK1 complex, which is regulated negatively by mTORC1 and positively by AMPK. ULK1 complex initiates phagophore nucleation by phosphorylating components of the PI3KC3 complex that leads to the recruitment of several ATGs to assist autophagosome formation. The elongation step involves two ubiquitin-like conjugation complex, the ATG5-ATG12 complex and the LC3-PE complex, which are required for proper phagophore membrane expansion and subsequent closure of the autophagosome. Completed autophagosome fuses with the lysosome to form the autolysosome, where hydrolytic enzymes degrade the enclosed material. The degrading metabolites are transported back to the cytosol for macromolecule synthesis and energy production. In addition, the autophagic machinery is associated with unconventional secretory processes. See the text for additional information. AMPK, AMP-activated protein kinase; ATG, autophagy-related proteins; BafA1, bafilomycin A1; BECN1, Beclin-1; BCL-2, B Cell Lymphoma 2; CQ, chloroquine; ER, endoplasmic reticulum; FIP200, focal adhesion kinase family interacting protein of 200 kDa; JNK1, c-Jun N-terminal kinase 1; LC3, microtubule-associated protein 1A/1B-light chain 3; mTORC1, mammalian target of rapamycin complex 1; PE, phosphatidylethanolamine; PI3K, phosphatidylinositol 3-kinase; SNAREs, soluble N-ethylmaleimide-sensitive factor attachment protein receptors; ULK1, unc-51-like kinase; VPS, vacuolar protein sorting; vWF, von Willebrand factor; 3-MA, 3-methyladenine.
Paper: Deciphering the Role of the Coagulation Cascade and Autophagy in Cancer-Related Thrombosis and Metastasis. Charlotte Nicole Hill, et al. Front Oncol. 2020;10:605314. PMC7750537, F2
Pathway figure: Autophagic pathway
